Nup88 (MGI:MGI:104900)
Organism: Mus musculus
Type: Gene Ontology causal activity model

Other statements:
- Nup88 (part of nuclear pore) [GO_REF:0000008]